Hexose metabolism in Schizosaccharomyces pombe (strain 972 / ATCC 24843) (Fission yeast)

Class: Carbohydrate metabolism

Member: Bifunctional protein gal10, gene gal10, UniProt Q9HDU3, EC 5.1.3.2, 5.1.3.3
  UDP-alpha-D-glucose = UDP-alpha-D-galactose [RHEA:22168]
  alpha-D-glucose = beta-D-glucose [RHEA:10264]
  Cofactors: NAD(+)
Member: Hexokinase-1, gene hxk1, UniProt Q09756, EC 2.7.1.1
  a D-hexose + ATP => a D-hexose 6-phosphate + ADP + H(+) [RHEA:22740] PMID:9790975, PMID:8549830
  D-mannose + ATP => D-mannose 6-phosphate + ADP + H(+) [RHEA:11028] PMID:9790975, PMID:8549830
  D-fructose + ATP => D-fructose 6-phosphate + ADP + H(+) [RHEA:16125] PMID:9790975, PMID:8549830
  D-glucose + ATP => D-glucose 6-phosphate + ADP + H(+) [RHEA:17825] PMID:9790975, PMID:8549830
  Evidence for the pathway: curator inference (PMID:8549830)
Member: Hexokinase-2, gene hxk2, UniProt P50521, EC 2.7.1.1
  a D-hexose + ATP => a D-hexose 6-phosphate + ADP + H(+) [RHEA:22740] PMID:9790975, PMID:8549830
  D-mannose + ATP => D-mannose 6-phosphate + ADP + H(+) [RHEA:11028] PMID:9790975, PMID:8549830
  D-fructose + ATP => D-fructose 6-phosphate + ADP + H(+) [RHEA:16125] PMID:9790975, PMID:8549830
  D-glucose + ATP => D-glucose 6-phosphate + ADP + H(+) [RHEA:17825] PMID:9790975, PMID:8549830
  Function: Catalyzes the phosphorylation of hexose (six-carbon sugars) to hexose 6-phosphate (PubMed:8549830, PubMed:9790975). Phosphorylates D-glucose, D-fructose and D-mannose (PubMed:8549830, PubMed:9790975). Compared to hxk1, has a much higher affinity for D-glucose (PubMed:8549830, PubMed:9790975). Constitutes the initial enzyme of glycolysis by catalyzing the phosphorylation of glucose to D-glucose 6-phosphate (Probable).
  Evidence for the pathway: curator inference (PMID:8549830)
